Relations of Homo sapiens NAGS in KEGG, through Pathway Commons
Pathway Commons derived these pairs by rule from the database's reactions. Any PMIDs belong to those reactions, and may not test the pair.

NAGS catalyses a step that follows the step catalysed by ACAA1 [PMID 6766863, 7126172, 11330072]; ACOT12; ACOT4; AWAT2; CHAT; CPT1A; CPT1B; CPT1C; CPT2 [PMID 7126172, 8898873, 12459178, 12594532]; DLAT [PMID 3174635, 9045657, 12459178, 15050968, 16049940]; ELOVL6; GCAT [PMID 2263504, 3536927, 7126172, 8898873, 10712613, 12459178 and 2 more]; GGH; GNPAT; GNPNAT1; LPCAT3; LPGAT1; MBOAT1; MBOAT7; OPLAH [PMID 7126172, 21651516]; SOAT1; TAFAZZIN.
NAGS catalyses a step that precedes the step catalysed by AACS [PMID 7126172]; AASDHPPT; ACAA1 [PMID 6766863, 7126172, 11330072]; ACOT12; AWAT2; CHAT; CPT1A [PMID 7126172, 9691089]; CPT1B [PMID 7126172, 9344464]; CPT1C [PMID 7126172]; CPT2 [PMID 1528846, 1988962, 7126172, 7711730, 8898873, 11274214 and 3 more]; DLAT [PMID 3174635, 9045657, 12459178, 15050968, 16049940]; ELOVL6; GCAT [PMID 3536927, 7126172, 8898873, 10712613, 12459178, 12594532 and 1 more]; GNPNAT1; SOAT1.